8-oxo-dGTP + 2 H2O = 8-oxo-dGMP + 2 phosphate + 2 H(+)
Rhea reaction RHEA:64976

Left side:
- 8-oxo-dGTP [8-oxo-dGTP(4−)]: CHEBI:77896; formula C10H12N5O14P3, charge -4; SMILES Nc1nc2c([nH]c(=O)n2[C@H]2C[C@H](O)[C@@H](COP(=O)([O-])OP(=O)([O-])OP(=O)([O-])[O-])O2)c(=O)[nH]1
- 2 x H2O [water]: CHEBI:15377; formula H2O, charge 0; SMILES O
Right side:
- 8-oxo-dGMP [8-oxo-dGMP(2−)]: CHEBI:63224; formula C10H12N5O8P, charge -2; SMILES Nc1nc2c([nH]c(=O)n2[C@H]2C[C@H](O)[C@@H](COP(=O)([O-])[O-])O2)c(=O)[nH]1
- 2 x phosphate [hydrogenphosphate]: CHEBI:43474; formula HO4P, charge -2; SMILES O=P([O-])([O-])O
- 2 x H(+) [hydron]: CHEBI:15378; formula H, charge 1; SMILES [H+]
Reaction SMILES (left to right): N/C1=N/C2=C(NC(=O)N2[C@H]2C[C@H](O)[C@@H](COP(=O)([O-])OP(=O)([O-])OP(=O)([O-])[O-])O2)C(=O)N1.[H]O[H].[H]O[H]>>N/C1=N/C2=C(NC(=O)N2[C@H]2C[C@H](O)[C@@H](COP(=O)([O-])[O-])O2)C(=O)N1.O=P([O-])([O-])O.O=P([O-])([O-])O.[H+].[H+]
Status: approved, chemically balanced.
Cross-references: MetaCyc RXN-14205
Comment: Multi-step reaction: RHEA:59980 and RHEA:32063.
Specific form of: a 2'-deoxyribonucleoside 5'-triphosphate + 2 H2O = a 2'-deoxyribonucleoside 5'-phosphate + 2 phosphate + 2 H(+) (RHEA:64912)

Literature: PMID:15576788
